# Chorismate mutase 3, chloroplastic (CM3, UniProt Q9C544)

Organism: Arabidopsis thaliana
EC: 5.4.99.5

## Function
May play a role in chloroplast biogenesis.

## Reactions catalysed
Chorismate => Prephenate